# Prkd2 (protein kinase D2)

Organism: Mus musculus
Source: PhosphoSitePlus kinase-substrate dataset
Notation: residue and position, then seven residues on each side, with modifiable residues in lower case

Substrates (2):
- Prkd1 (protein kinase D1): S916 KALSERVsIL_____ (in vitro)
- Prkd2 (protein kinase D2): S873 QGLAERIsIL_____ (in vitro)
